Reactions and enzymes of one metabolic pathway
- 3beta-hydroxy-DELTA5-steroid dehydrogenase (EC 1.1.1.145) [Homo sapiens HSD3B1, HSD3B2; Mus musculus Hsd3b1, Hsd3b2, Hsd3b3, Hsd3b6]; 3alpha-hydroxysteroid 3-dehydrogenase (Re-specific) (EC 1.1.1.213); 3beta-hydroxysteroid 3-dehydrogenase (EC 1.1.1.270) [Homo sapiens HSD3B1, AKR1C1, HSD17B7, DHRS11; Mus musculus Hsd3b1, Hsd3b4, Hsd3b5, Hsd17b7, Dhrs11; Saccharomyces cerevisiae S288C ERG27]; 3beta-hydroxy-5beta-steroid dehydrogenase (EC 1.1.1.277); 3alpha-hydroxysteroid 3-dehydrogenase (Si-specific) (EC 1.1.1.50); 3(or 17)beta-hydroxysteroid dehydrogenase (EC 1.1.1.51) [Homo sapiens AKR1C1, AKR1C2, AKR1C4, HSD17B1; Mus musculus Hsd17b1]: 3beta-hydroxy-5beta-pregnane-20-one + NADP+ = 5beta-pregnan-3,20-dione + NADPH + H+
   note: natural substrates
   ids: KEGG R06166; MetaCyc 1.1.1.277-RXN; SABIO-RK 5749; BRENDA BR47374
-  (EC 1.14.14): 3beta-hydroxy-5beta-pregnane-20-one + reduced [NADPH-hemoprotein reductase] + dioxygen = 5beta-pregnane-3beta,14beta-diol-20-one + oxidized [NADPH-hemoprotein reductase] + H2O
   note: natural substrates, generic, protein
   ids: MetaCyc RXN-20955
- 3beta-hydroxy-DELTA5-steroid dehydrogenase (EC 1.1.1.145) [Homo sapiens HSD3B1, HSD3B2; Mus musculus Hsd3b1, Hsd3b2, Hsd3b3, Hsd3b6]; estradiol 17alpha-dehydrogenase (EC 1.1.1.148); 3(or 17)alpha-hydroxysteroid dehydrogenase (EC 1.1.1.209) [Homo sapiens AKR1C1, AKR1C2, AKR1C4, DHRS9, HSD17B6, RDH16, RDH5; Mus musculus Akr1c21, Dhrs9, Hsd17b6, Rdh16, Rdh5]; 3alpha-hydroxysteroid 3-dehydrogenase (Re-specific) (EC 1.1.1.213); 3beta-hydroxysteroid 3-dehydrogenase (EC 1.1.1.270) [Homo sapiens HSD3B1, AKR1C1, HSD17B7, DHRS11; Mus musculus Hsd3b1, Hsd3b4, Hsd3b5, Hsd17b7, Dhrs11; Saccharomyces cerevisiae S288C ERG27]; 3beta-hydroxy-5alpha-steroid dehydrogenase (EC 1.1.1.278); 3alpha-hydroxysteroid 3-dehydrogenase (EC 1.1.1.357) [Homo sapiens AKR1C1, AKR1C2, AKR1C3, AKR1C4]; 3alpha-hydroxysteroid 3-dehydrogenase (Si-specific) (EC 1.1.1.50); 3(or 17)beta-hydroxysteroid dehydrogenase (EC 1.1.1.51) [Homo sapiens AKR1C1, AKR1C2, AKR1C4, HSD17B1; Mus musculus Hsd17b1]: 3beta-hydroxy-5alpha-pregnane-20-one + NADP+ = 5alpha-pregnan-3,20-dione + NADPH + H+
   note: natural substrates
   ids: KEGG R07138,R08957; MetaCyc 1.1.1.278-RXN,RXN66-567; SABIO-RK 13071; BRENDA BR47593,BS187716
- 3-oxo-5alpha-steroid 4-dehydrogenase (NADP+) (EC 1.3.1.22) [Homo sapiens SRD5A1, SRD5A2, SRD5A3; Mus musculus Srd5a1, Srd5a2, Srd5a3; Arabidopsis thaliana DET2]; 3-oxo-5alpha-steroid 4-dehydrogenase (acceptor) (EC 1.3.99.5): progesterone + NADPH + H+ = 5alpha-pregnan-3-20-dione + NADP+
   note: natural substrates
   ids: KEGG R02208; MetaCyc PROGESTERONE-5-ALPHA-REDUCTASE-RXN; SABIO-RK 2180; BRENDA BS258427
- DELTA4-3-oxosteroid 5beta-reductase (EC 1.3.1.3) [Homo sapiens AKR1D1; Mus musculus Akr1d1; Arabidopsis thaliana VEP1];  (EC 1.3.1.M16); 3-oxo-5beta-steroid 4-dehydrogenase (EC 1.3.99.6); 3alpha-hydroxysteroid 3-dehydrogenase (Re-specific) (EC 1.1.1.213); 3alpha-hydroxysteroid 3-dehydrogenase (Si-specific) (EC 1.1.1.50): progesterone + NADPH + H+ = 5beta-pregnane-3,20-dione + NADP+
   note: natural substrates
   ids: KEGG R02219; MetaCyc RXN-9726; SABIO-RK 2191; BRENDA BS389592
-  (EC 1.14.14): 5beta-pregnane-3beta,14beta-diol-20-one + reduced [NADPH-hemoprotein reductase] + dioxygen = 3beta,14beta,21-trihydroxy-5beta-pregnane-20-one + oxidized [NADPH-hemoprotein reductase] + H2O
   note: natural substrates, generic, protein
   ids: MetaCyc RXN-20956
-  (EC 1.14.14.M47): digitoxigenin + reduced [NADPH-hemoprotein reductase] + dioxygen = gitoxigenin + oxidized [NADPH-hemoprotein reductase] + H2O
   note: natural substrates, generic, protein
   ids: MetaCyc RXN-20962
-  (EC 2.3.1): malonyl-CoA + 3beta,14beta,21-trihydroxy-5beta-pregnane-20-one = 3beta,14beta-dihydroxy-5beta-pregnane-20-one-21-O-malonylhemiester + coenzyme A
   note: natural substrates
   ids: MetaCyc RXN-20960
- no enzyme assigned: 3beta,14beta-dihydroxy-5beta-pregnane-20-one-21-O-malonylhemiester + H+ = (20,21)-dihydro-20-hydroxydigitoxigenin + CO2
   note: natural substrates
   ids: MetaCyc RXN-20957
- no enzyme assigned: (20,21)-dihydro-20-hydroxydigitoxigenin = digitoxigenin + H2O
   note: natural substrates
   ids: MetaCyc RXN-20958
Gene names in square brackets are Swiss-Prot proteins with that EC number.

Pathway: digitoxigenin biosynthesis (MetaCyc pathway; reactions matched in BKMS-react)